Organism: Homo sapiens

Regulation collected from pathway and interaction resources:
FOXP3 (Forkhead box protein P3) regulates transcription of [this gene product] [HTRIdb; PMID 20554955]

Intercellular roles and location: intracellular, receptor

Target: SP140L
Identifier: Q9H930
Protein name: Nuclear body protein SP140-like protein